Reaction catalysed:
- spheroidene + 4 reduced [2Fe-2S]-[ferredoxin] + 2 O2 + 4 H(+) = spheroiden-2-one + 4 oxidized [2Fe-2S]-[ferredoxin] + 3 H2O
- spirilloxanthin + 4 reduced [2Fe-2S]-[ferredoxin] + 2 O2 + 4 H(+) = 2-oxospirilloxanthin + 4 oxidized [2Fe-2S]-[ferredoxin] + 3 H2O
- 2-oxospirilloxanthin + 4 reduced [2Fe-2S]-[ferredoxin] + 2 O2 + 4 H(+) = 2,2'-dioxospirilloxanthin + 4 oxidized [2Fe-2S]-[ferredoxin] + 3 H2O
Rhea reactions: spheroidene + 4 reduced [2Fe-2S]-[ferredoxin] + 2 O2 + 4 H(+) = spheroiden-2-one + 4 oxidized [2Fe-2S]-[ferredoxin] + 3 H2O (RHEA:33027); 2-oxospirilloxanthin + 4 reduced [2Fe-2S]-[ferredoxin] + 2 O2 + 4 H(+) = 2,2'-dioxospirilloxanthin + 4 oxidized [2Fe-2S]-[ferredoxin] + 3 H2O (RHEA:33035); spirilloxanthin + 4 reduced [2Fe-2S]-[ferredoxin] + 2 O2 + 4 H(+) = 2-oxospirilloxanthin + 4 oxidized [2Fe-2S]-[ferredoxin] + 3 H2O (RHEA:33039)
Cofactors recorded on its proteins: heme (3)
Pathways recorded on its proteins:
- Carotenoid biosynthesis; spheroidene biosynthesis (3)
- Carotenoid biosynthesis; spirilloxanthin biosynthesis (1)

Swiss-Prot proteins (3 in 3 organisms):
- Cereibacter sphaeroides (strain ATCC 17023 / DSM 158 / JCM 6121 / CCUG 31486 / LMG 2827 / NBRC 12203 / NCIMB 8253 / ATH 2.4.1.) (Rhodobacter sphaeroides): crtA (Q3J189)
- Rhodobacter capsulatus (strain ATCC BAA-309 / NBRC 16581 / SB1003): crtA (P17055)
- Rubrivivax gelatinosus (Rhodocyclus gelatinosus) (Rhodopseudomonas gelatinosa): crtA (Q83YH3)

This is EC 1.14.15.9, spheroidene monooxygenase.
Other names: 2-oxo-spirilloxanthin monooxygenase; acyclic carotenoid 2-ketolase; spirilloxanthin monooxygenase
Class: Oxidoreductases (EC 1.-.-.-) > Acting on paired donors, with incorporation or reduction of molecular oxygen. The oxygen incorporated need not be derived from O2 (EC 1.14.-.-) > With reduced iron-sulfur protein as one donor, and incorporation of one atom of oxygen (EC 1.14.15.-)
Comments:
- The enzyme is involved in spheroidenone biosynthesis and in 2,2'-dioxospirilloxanthin biosynthesis.
- The enzyme from Rhodobacter sphaeroides contains heme at its active site.
